Organism: Corynebacterium efficiens YS-314
Source: RegPrecise 3
Regulator type: Transcription factor
Regulation mode: repressor
Size: 7 genes in 3 operons
Method: comparative genomics reconstruction; positions are relative to the first gene's start codon

Regulated operons:
- bioB-cg0096. Site: ATTGAACACTGTTCAAT at -38 (score 6.1). Genes: bioB (CE0089): Biotin synthase (EC 2.8.1.6); cg0096 (CE0090): conserved hypothetical protein.
- bioY-bioM-bioN. Sites: GTTTAACACCGTTCAAA at -30 (score 4.6); GTTGAACGGTGTTCAGT at 2 (score 5.6). Genes: bioY (CE1851): Substrate-specific component BioY of biotin ECF transporter; bioM (CE1852): ATPase component BioM of energizing module of biotin ECF transporter; bioN (CE1853): Transmembrane component BioN of energizing module of biotin ECF transporter.
- bioA-bioD. Sites: GTTGAACGGTGTTCAAT at -303 (score 5.7); ATTGAACACTGTTCAAT at -224 (score 6.1). Genes: bioA (CE1421): Adenosylmethionine-8-amino-7-oxononanoate aminotransferase (EC 2.6.1.62); bioD (CE1420): Dethiobiotin synthetase (EC 6.3.3.3).

Regulon: BioQ regulon
Biological process: Biotin biosynthesis
Effector: Biotin
Regulator family: TetR
Regulator locus tag: CE2009
Regulog: BioQ - Corynebacteriaceae
